# diadenylate cyclase
KEGG ortholog K18672
Symbol: dacA
EC: 2.7.7.85

[Functional classification]
* KEGG Orthology (KO) > Not Included in Pathway or Brite > Unclassified: metabolism > Enzymes with EC numbers
* Enzymes > 2. Transferases > 2.7  Transferring phosphorus-containing groups > 2.7.7  Nucleotidyltransferases > 2.7.7.85  diadenylate cyclase

[Genes in model organisms]
* Bacillus subtilis subsp. subtilis 168: ybbP, yojJ

[Cross-references]
* COG: COG1624

[References]
* Woodward JJ et al. c-di-AMP secreted by intracellular Listeria monocytogenes activates a host type I interferon response. Science 328:1703-5 (2010) PMID:20508090
* Kellenberger CA et al. RNA-Based Fluorescent Biosensors for Live Cell Imaging of Second Messenger Cyclic di-AMP. J Am Chem Soc 137:6432-5 (2015) PMID:25965978
